Organism: Homo sapiens

Regulation collected from pathway and interaction resources:
1. Binding partners, no direction known: DYNC1I2 [HINT, HPRD, HuRI, IntAct, SPIKE; PMID 33961781, 35271311, 16189514, 31515488]; DYNLT1 [HuRI, IntAct; PMID 32296183]; [this gene product] [HPRD, HuRI, IntAct; PMID 16189514, 25416956, 32296183]; PVR [HPRD, SPIKE; PMID 11751937, 16189514]; TESC [HPRD, SPIKE; PMID 16189514, 17145710]; VDAC1 [HPRD, SPIKE; PMID 12009301, 16189514]

Intercellular roles and location: intracellular

Target: DYNLT3
Identifier: P51808
Protein name: Dynein light chain Tctex-type 3